Automatic matches of the figure's words to Homo sapiens gene names (unchecked): INSIG1, INSIG2, SCAP, GSK3B, GPAM, ACLY, ACACA, ACACB, HMGCS1, FASN, ELOVL3, SCD, LSS, HMGCS2, ACSS1, FDPS

Caption: Map of SCAP/SREBP Transcriptional Control of Cholesterol and FA Biosynthesis. This is the top enriched GeneGo pathway showing the differentially regulated genes (all up-regulated) indicated by thermometer-like symbols in red. For detailed legend see Figure SH in Additional file .
Paper: Liver transcriptome analysis of Atlantic cod (Gadus morhua) exposed to PCB 153 indicates effects on cell cycle regulation and lipid metabolism. Fekadu Yadetie, et al. BMC Genomics. 2014;15(1):481. PMC4078240, Figure 4
Pathway figure: Map of SCAP/SREBP Transcriptional Control of Cholesterol and FA Biosynthesis
